Relations of Homo sapiens LURAP1 in Comparative Toxicogenomics Database, through Pathway Commons

LURAP1 is affected by benzo[a]pyrene [PMID 27901495]; doxorubicin [PMID 29803840]; melphalan [PMID 22363485]; p-chloromercuribenzoic acid [PMID 27188386]; pentanal [PMID 26079696]; sunitinib [PMID 31533062]; triclosan [PMID 30510588].